# NsrR regulon

Organism: Oceanicola batsensis HTCC2597
Source: RegPrecise 3
Regulator type: Transcription factor
Regulation mode: repressor
Size: 2 genes in 2 operons
Method: comparative genomics reconstruction; positions are relative to the first gene's start codon

Regulated operons:
- PF01152. Site: TAAGTATTTCCAATACCTA at -131 (score 5.9). Genes: PF01152 (OB2597_05190): Truncated hemoglobin.
- nsrR. Site: TAGGTATTGGAAATACTTA at -38 (score 5.9). Genes: nsrR (OB2597_05195): Nitrite-sensitive transcriptional repressor NsrR.

Biological process: Nitrosative stress response
Effector: Nitric oxide
Regulator family: Rrf2
Regulator locus tag: OB2597_05195
Regulog: NsrR - Rhodobacterales
